Curated chemical-gene interactions, Comparative Toxicogenomics Database
Organism: Rattus norvegicus

Interactions in context:
- the compound inhibits the reaction [Isoproterenol results in increased phosphorylation of AKT1 protein] (PMID 32686902)
- the compound inhibits the reaction [Isoproterenol results in increased phosphorylation of CREB1 protein] (PMID 32686902)
- the compound inhibits the reaction [Isoproterenol results in increased expression of NPPA mRNA] (PMID 32686902)
- the compound inhibits the reaction [Isoproterenol results in increased expression of NPPB mRNA] (PMID 32686902)

Effects on cell and tissue processes:
- the compound inhibits the reaction [Isoproterenol results in increased cardiac muscle hypertrophy], in Embryo, Mammalian, Myoblasts, Cell Line (PMID 32686902)
- the compound inhibits the reaction [Isoproterenol results in decreased cellular metabolic process], in Embryo, Mammalian, Myoblasts, Cell Line (PMID 32686902)
- the compound results in increased cellular metabolic process, in Embryo, Mammalian, Myoblasts, Cell Line (PMID 32686902)

Compound: swietenine (MeSH C546524)
